Organism: Pseudomonas aeruginosa PAO1
Location: Cytoplasmic
General function: carbon utilization, aromatic compound catabolic process, cellular catabolic process, cellular aromatic compound metabolic process
Specific function: ribulose-phosphate 3-epimerase activity

## Reactions
muconolactone => 3-oxoadipate enol lactone
PAMDB120361 => PAMDB120351

## Gene Ontology
Function: ribulose-phosphate 3-epimerase activity
Process: carbon utilization; aromatic compound catabolic process; cellular catabolic process; cellular aromatic compound metabolic process

Protein: muconolactone delta-isomerase (catC, PA2508)